Ortholog: C-terminal Src kinase
KEGG ortholog K05728
Symbol: CSK
EC: 2.7.10.4

[Pathways]
- IgSF CAM signaling (map04517)
- Epithelial cell signaling in Helicobacter pylori infection (map05120)

[Functional classification]
- KEGG Orthology (KO) > Brite Hierarchies > Protein families: metabolism > Protein kinases
- KEGG Orthology (KO) > Brite Hierarchies > Protein families: signaling and cellular processes > Exosome
- Enzymes > 2. Transferases > 2.7  Transferring phosphorus-containing groups > 2.7.10  Protein-tyrosine kinases > 2.7.10.4  [Src-family] C-terminal protein kinase
- Protein kinases > Non-receptor tyrosine kinases > CSK family
- Exosome > Exosomal proteins > Exosomal proteins of haemopoietic cells  (B-cell, T-cell, DC-cell, reticulocyte, and mast cell)

[Genes in model organisms]
- Homo sapiens (human): CSK
- Mus musculus (house mouse): Csk
- Drosophila melanogaster (fruit fly): Csk
- Caenorhabditis elegans (nematode): csk-1
- Rattus norvegicus (rat): Csk
- Danio rerio (zebrafish): cskl, csk

[Cross-references]
- GO: 0004715

[References]
- Chong YP et al. C-terminal Src kinase (CSK) and CSK-homologous kinase (CHK)--endogenous negative regulators of Src-family protein kinases. Growth Factors 23:233-44 (2005) doi:10.1080/08977190500178877
- Sun G and Budde RJ. Expression, purification, and initial characterization of human Yes protein tyrosine kinase from a bacterial expression system. Arch Biochem Biophys 345:135-42 (1997) PMID:9281320
- Levinson NM et al. Structural basis for the recognition of c-Src by its inactivator Csk. Cell 134:124-34 (2008) doi:10.1016/j.cell.2008.05.051
- Sondhi D et al. Peptide and protein phosphorylation by protein tyrosine kinase Csk: insights into specificity and mechanism. Biochemistry 37:165-72 (1998) PMID:9425036
